Reaction: 2 NADP+ + Tetrahydrobiopterin <-> 2 H+ + 2 NADPH + Biopterin (SABIO-RK)

Leishmania donovani: pteridine reductase (EC 1.5.1.33). Source: Exploring the inhibitory activity of Withaferin-A against Pteridine reductase-1 of L. donovani (PMID 26406482).
  Biopterin + NADPH + H+ => Tetrahydrobiopterin + NADP+; rate law Michaelis-Menten; recombinant; pH 4.8, 30 °C; concentration(Biopterin) 0 to 0.00012 M, concentration(NADPH) 0.0001 M, Vmax 4.167e-05 mol s^-1 g^-1, concentration(unknown compound) 6.96e-07 M, Km(Biopterin) 3.5e-05 M
  NADPH + H+ + Biopterin => NADP+ + Tetrahydrobiopterin; inhibited by Methotrexate; rate law Uncompetitive inhibition; recombinant; pH 4.8, 30 °C; concentration(Biopterin) 0 to 0.00012 M, concentration(unknown compound) 6.96e-07 M, concentration(NADPH) 0.0001 M, Ki(Methotrexate) 1.126e-06 M
  H+ + Biopterin + NADPH => Tetrahydrobiopterin + NADP+; inhibited by Withaferin A; rate law Uncompetitive inhibition; recombinant; pH 4.8, 30 °C; concentration(NADPH) 0.0001 M, concentration(Biopterin) 0 to 0.00012 M, Ki(Withaferin A) 9e-07 M, concentration(unknown compound) 6.96e-07 M
Leishmania major: pteridine reductase (EC 1.5.1.33), PTR1 (Q01782). Source: PTR1: a reductase mediating salvage of oxidized pteridines and methotrexate resistance in the protozoan parasite Leishmania major (PMID 7972081).
  Biopterin + H+ + NADPH => NADP+ + Tetrahydrobiopterin; inhibited by Methotrexate; rate law Tight-binding inhibition; recombinant; pH 7, 30 °C; concentration(unknown compound) 3e-08 M, Ki(Methotrexate) 8e-09 M, concentration(Biopterin) 0.0001 M, concentration(Methotrexate) 2e-08 to 1e-07 M, concentration(NADPH) 0.0001 M
Leishmania major: pteridine reductase (EC 1.5.1.33), PTR1 (Q01782). Source: The roles of pteridine reductase 1 and dihydrofolate reductase-thymidylate synthase in pteridine metabolism in the protozoan parasite Leishmania major (PMID 9153248).
  H+ + NADPH + Biopterin => NADP+ + Tetrahydrobiopterin; rate law Michaelis-Menten; recombinant; pH 4.7, 30 °C; concentration(Biopterin) 0 to 0.0001 M, Km(Biopterin) 1.22e-05 ± 1.6e-06 M, concentration(NADPH) 0.0001 M, Vmax 2e-05 ± 5e-06 mol s^-1 g^-1
  NADPH + Biopterin + H+ => Tetrahydrobiopterin + NADP+; rate law Michaelis-Menten; recombinant; pH 6, 30 °C; Vmax 1.1e-05 ± 1.167e-06 mol s^-1 g^-1, Km(Biopterin) 1.98e-05 ± 2.5e-06 M, concentration(Biopterin) 0 to 0.0001 M, concentration(NADPH) 0.0001 M
  H+ + Biopterin + NADPH => NADP+ + Tetrahydrobiopterin; rate law Michaelis-Menten; recombinant; pH 7, 30 °C; Km(Biopterin) 3.99e-05 ± 5.9e-06 M, concentration(Biopterin) 0 to 0.0001 M, concentration(NADPH) 0.0001 M, Vmax 3.5e-06 ± 5e-07 mol s^-1 g^-1
  NADPH + Biopterin + H+ => NADP+ + Tetrahydrobiopterin; rate law Michaelis-Menten; recombinant; pH 4.7, 30 °C; concentration(Biopterin) 0.0001 M, Km(NADPH) 1.32e-05 ± 6e-07 M, concentration(NADPH) 0 to 0.0001 M, Vmax 2e-05 ± 5e-06 mol s^-1 g^-1
  NADPH + Biopterin + H+ => NADP+ + Tetrahydrobiopterin; inhibited by Methotrexate; rate law Tight-binding inhibition; recombinant; pH 4.7, 30 °C; concentration(NADPH) 0.0001 M, concentration(Biopterin) 0.0001 M, Ki(Methotrexate) 3.07e-08 ± 5.7e-09 M
  Biopterin + NADPH + H+ => Tetrahydrobiopterin + NADP+; inhibited by Methotrexate; rate law Tight-binding inhibition; recombinant; pH 6, 30 °C; concentration(NADPH) 0.0001 M, concentration(Biopterin) 0.0001 M, Ki(Methotrexate) 1.02e-07 ± 2.5e-08 M
  Biopterin + NADPH + H+ => Tetrahydrobiopterin + NADP+; inhibited by Methotrexate; rate law Tight-binding inhibition; recombinant; pH 7, 30 °C; concentration(NADPH) 0.0001 M, concentration(Biopterin) 0.0001 M, Ki(Methotrexate) 2.76e-07 ± 6.1e-08 M
  H+ + NADPH + Biopterin => Tetrahydrobiopterin + NADP+; rate law Michaelis-Menten; pH 4.7, 30 °C; concentration(NADPH) 0.0001 M, concentration(Biopterin) 0 to 0.0001 M, Vmax 9.167e-06 ± 1.667e-06 mol s^-1 g^-1, Km(Biopterin) 1.01e-05 ± 1.4e-06 M
  Biopterin + H+ + NADPH => Tetrahydrobiopterin + NADP+; inhibited by Methotrexate; rate law Tight-binding inhibition; pH 4.7, 30 °C; Ki(Methotrexate) 2.63e-08 ± 4.7e-09 M, concentration(NADPH) 0.0001 M, concentration(Biopterin) 0.0001 M
  H+ + NADPH + Biopterin => NADP+ + Tetrahydrobiopterin; rate law Michaelis-Menten; pH 4.7, 30 °C; Vmax 9.167e-06 ± 1.667e-06 mol s^-1 g^-1, Km(NADPH) 1.16e-05 ± 1.1e-06 M, concentration(Biopterin) 0.0001 M, concentration(NADPH) 0 to 0.0001 M
Leishmania tarentolae: pteridine reductase (EC 1.5.1.33).
  Biopterin + H+ + NADPH => NADP+ + Tetrahydrobiopterin; rate law Michaelis-Menten with product inhibition; recombinant; pH 6, 25 °C; kcat/Km(Biopterin) 6.5e+05 M^-1 s^-1, concentration(Biopterin) 2.4e-05 to 0.000144 M, concentration(NADPH) 1.25e-05 ± 0.0001 M, kcat 2.3 ± 0.2 s^-1, Ki(NADP+) 6e-05 ± 6e-06 M, Km(Biopterin) 3.51e-06 ± 2.6e-07 M
  NADPH + H+ + Biopterin => NADP+ + Tetrahydrobiopterin; rate law Competitive inhibition; recombinant; pH 6, 25 °C; Ki(Methotrexate) 3e-09 ± 1e-09 M, unknown 1.1 ± 0.02
  NADPH + H+ + Biopterin => Tetrahydrobiopterin + NADP+; rate law Competitive inhibition; recombinant; pH 6, 25 °C; unknown 0.9 ± 0.2, Ki(2,4-diaminobiopterin) 5e-09 ± 1e-09 M
  H+ + Biopterin + NADPH => Tetrahydrobiopterin + NADP+; rate law Michaelis-Menten with product inhibition; recombinant; pH 6, 25 °C; concentration(NADPH) 1.55e-05 to 0.0001 M, kcat 2.3 ± 0.2 s^-1, Ki(NADP+) 6e-05 ± 6e-06 M, concentration(Biopterin) 2.4e-05 to 0.000144 M, kcat/Km(NADPH) 1.2e+05 M^-1 s^-1, Km(NADPH) 1.9e-05 ± 6e-06 M
Leishmania tarentolae: pteridine reductase (EC 1.5.1.33), PTR1 (P42556). Source: Mutant PTR1 proteins from Leishmania tarentolae: comparative kinetic properties and active-site labeling (PMID 10415124).
  H+ + NADPH + Biopterin => Tetrahydrobiopterin + NADP+; inhibited by Folate; rate law Uncompetitive inhibition; recombinant; pH 6, 25 °C; Ki(Folate) 1.3e-06 ± 1e-07 M
  NADPH + H+ + Biopterin => Tetrahydrobiopterin + NADP+; inhibited by 2,4-Diamino-6-hydroxymethylpteridine; rate law Competitive inhibition; recombinant; pH 6, 25 °C; Ki(2,4-Diamino-6-hydroxymethylpteridine) 3.8e-08 ± 5e-09 M, concentration(2,4-Diamino-6-hydroxymethylpteridine) 0 ± 8.4e-07 M
Leishmania tarentolae: pteridine reductase (EC 1.5.1.33), PTR1 (P42556). Source: The roles of pteridine reductase 1 and dihydrofolate reductase-thymidylate synthase in pteridine metabolism in the protozoan parasite Leishmania major (PMID 9153248).
  NADPH + H+ + Biopterin => Tetrahydrobiopterin + NADP+; rate law Michaelis-Menten; recombinant; pH 4.7, 30 °C; Km(Biopterin) 1.09e-05 ± 2.5e-06 M, Vmax 1.633e-05 ± 1.667e-06 mol s^-1 g^-1, concentration(Biopterin) 0 to 0.0001 M, concentration(NADPH) 0.0001 M
  NADPH + H+ + Biopterin => NADP+ + Tetrahydrobiopterin; rate law Michaelis-Menten; recombinant; pH 4.7, 30 °C; Km(NADPH) 1.23e-05 ± 1.7e-06 M, concentration(Biopterin) 0.0001 M, concentration(NADPH) 0 to 0.0001 M, Vmax 1.633e-05 ± 1.667e-06 mol s^-1 g^-1
  Biopterin + H+ + NADPH => Tetrahydrobiopterin + NADP+; inhibited by Methotrexate; rate law Tight-binding inhibition; recombinant; pH 4.7, 30 °C; concentration(NADPH) 0.0001 M, concentration(Biopterin) 0.0001 M, Ki(Methotrexate) 2.83e-08 ± 8e-09 M
Leishmania tarentolae: pteridine reductase (EC 1.5.1.33), PTR1 (P42556). Source: Pterin and folate reduction by the Leishmania tarentolae H locus short-chain dehydrogenase/reductase PTR1 (PMID 9186479).
  NADPH + Biopterin + H+ => NADP+ + Tetrahydrobiopterin; rate law Michaelis-Menten; recombinant; pH 6, 22 °C; Km(Biopterin) 3.51e-06 ± 2.6e-07 M, Vmax 1.167e-05 ± 8.333e-07 mol s^-1 g^-1, concentration(NADPH) 0.0001 M, concentration(Biopterin) 2.5e-06 to 3.85e-05 M
  NADPH + Biopterin + H+ => NADP+ + Tetrahydrobiopterin; rate law Michaelis-Menten; recombinant; pH 6, 22 °C; Km(NADPH) 1.69e-05 ± 1.1e-06 M, concentration(Biopterin) 0.0001 M, concentration(NADPH) 2e-05 to 7.2e-05 M, Vmax 1.033e-05 ± 1.5e-06 mol s^-1 g^-1
  H+ + NADPH + Biopterin => Tetrahydrobiopterin + NADP+
Leishmania tarentolae: pteridine reductase (EC 1.5.1.33), PTR1 (P42556). Source: Residues involved in co-factor and substrate binding of the short-chain dehydrogenase/reductase PTR1 producing methotrexate resistance in Leishmania (PMID 9490050).
  H+ + NADPH + Biopterin => Tetrahydrobiopterin + NADP+; rate law Michaelis-Menten; recombinant; pH 6, 22 °C; concentration(Biopterin) 2.5e-06 to 3.85e-05 M, concentration(NADPH) 0.0001 M, kcat 0.23 s^-1, Km(Biopterin) 3.5e-06 M
  Biopterin + H+ + NADPH => Tetrahydrobiopterin + NADP+
  H+ + Biopterin + NADPH => Tetrahydrobiopterin + NADP+
  H+ + Biopterin + NADPH => NADP+ + Tetrahydrobiopterin